MNXR161855: Phospholipid: diacylglycerol acyltransferase (18:1(9Z)/16:0/16:0)

Reaction: 1-18:0-2-lysophosphatidylcholine (MNXM1091651) + Triacylglycerol (18:1(9Z)/16:0/16:0) (MNXM1094214) = Phosphatidylcholine(18:0/16:0) (MNXM1093749) + 1,2-Diacyl-sn-glycerol (1-(9Z)-octadecenoyl,2-hexadecanoyl, 18:1(9Z)/16:0) (MNXM146745)
Not balanced or not checked.
Compounds:
- 1-18:0-2-lysophosphatidylcholine (MNXM1091651; biggM:1agpc180)
- Triacylglycerol (18:1(9Z)/16:0/16:0) (MNXM1094214; biggM:tag1819Z160160)
- Phosphatidylcholine(18:0/16:0) (MNXM1093749; biggM:pc180160)
- 1,2-Diacyl-sn-glycerol (1-(9Z)-octadecenoyl,2-hexadecanoyl, 18:1(9Z)/16:0) (MNXM146745; biggM:12dgr1819Z160)

The same reaction in each source database:
- BiGG PLDAGAT_OLE_PALM_PALM_PC_4_c (Phospholipid: diacylglycerol acyltransferase (18:1(9Z)/16:0/16:0)): 1-18:0-2-lysophosphatidylcholine + Triacylglycerol (18:1(9Z)/16:0/16:0) = 1,2-Diacyl-sn-glycerol (1-(9Z)-octadecenoyl,2-hexadecanoyl, 18:1(9Z)/16:0) + Phosphatidylcholine(18:0/16:0)
